Reaction: NAD+ + 6-Carboxyhexanoyl-CoA <-> NADH + H+ + 6-Carboxyhex-2-enoyl-CoA (SABIO-RK)
Pathways: Benzoate degradation; Metabolic pathways; Microbial metabolism in diverse environments
KEGG Reaction: R05311